Estrogen biosynthesis in Danio rerio (Zebrafish) (Brachydanio rerio)

Class: Steroid biosynthesis

Member: Very-long-chain 3-oxoacyl-CoA reductase-A, gene hsd17b12a, UniProt Q6P3L6, EC 1.1.1.330, 1.1.1.62
  a very-long-chain (3R)-3-hydroxyacyl-CoA + NADP(+) = a very-long-chain 3-oxoacyl-CoA + NADPH + H(+) [RHEA:48680]
  17beta-estradiol + NAD(+) = estrone + NADH + H(+) [RHEA:24612]
  17beta-estradiol + NADP(+) = estrone + NADPH + H(+) [RHEA:24616]
  Location: Endoplasmic reticulum membrane; Multi-pass membrane protein
  Evidence for the pathway: by similarity
Member: Very-long-chain 3-oxoacyl-CoA reductase-B, gene hsd17b12b, UniProt Q6QA33, EC 1.1.1.330, 1.1.1.62
  a very-long-chain (3R)-3-hydroxyacyl-CoA + NADP(+) = a very-long-chain 3-oxoacyl-CoA + NADPH + H(+) [RHEA:48680]
  17beta-estradiol + NAD(+) = estrone + NADH + H(+) [RHEA:24612]
  17beta-estradiol + NADP(+) = estrone + NADPH + H(+) [RHEA:24616]
  Location: Endoplasmic reticulum membrane; Multi-pass membrane protein
  Function: Catalyzes the second of the four reactions of the long-chain fatty acids elongation cycle. This endoplasmic reticulum-bound enzymatic process, allows the addition of two carbons to the chain of long- and very long-chain fatty acids/VLCFAs per cycle. This enzyme has a 3-ketoacyl-CoA reductase activity, reducing 3-ketoacyl-CoA to 3-hydroxyacyl-CoA, within each cycle of fatty acid elongation. Thereby, it may participate in the production of VLCFAs of different chain lengths that are involved in multiple biological processes as precursors of membrane lipids and lipid mediators. May also catalyze the transformation of estrone (E1) into estradiol (E2) and play a role in estrogen formation.
  Evidence for the pathway: by similarity
